Recon3D: Nucleotide metabolism
Organism: Homo sapiens
6 reactions and 69 genes.

1. Nucleoside-Triphosphate Diphosphatase, EC 3.6.1.19
   H2O + ATP → H+ + AMP + Diphosphate  (mitochondrion)
   Genes: ITPA

2. Dna-Directed DNA Polymerase, EC 2.7.7.7
   0.3 Deoxyadenosine Triphosphate + 0.2 Deoxyguanosine-5'-Triphosphate + 0.2 Deoxycytidine-5'-Triphosphate + 0.3 Deoxythymidine-5'-Triphosphate → Diphosphate + DNA  (cytosol)
   Genes: REV3L or POLA2 or POLQ or POLD1 or POLB or POLD3 or POLE2 or POLI or POLA1 or POLD2 or RFC5 or TENT4A or POLE4 or POLK or POLM or POLN or MYBBP1A or POLG or POLE3 or POLL or POLH or POLD4 or POLE or POLG2

3. Exodeoxyribonuclease Iii, EC 3.1.11.2
   H2O + DNA → 0.3 Deoxyadenosine Monophosphate + 0.2 Deoxycytidylic Acid + 0.2 Dgmp + 0.3 Deoxythymidine-5'-Phosphate  (cytosol)
   Genes: RAD1 or RAD9A or TREX2 or TREX1

4. Dna-Directed Rna Polymerase, EC 2.7.7.6, 2.7.7.19, 2.7.7.52
   0.18 ATP + 0.34 GTP + 0.3 Cytidine-5'-Triphosphate + 0.18 Uridine-5'-TrIphosphate → Diphosphate + RNA  (cytosol)
   Genes: POLR2J or POLR3B or RIPOR1 or POLR2B or POLR3E or POLR1H or POLR1A or TUT7 or PAPOLA or POLR2E or POLRMT or POLR2F or POLR2C or POLR2I or MTPAP or POLR3G or PAPOLG or POLR3GL or POLR1B or POLR3F or TUT4 or POLR1E or POLR2D or POLR2K or POLR3A or TUT1 or POLR3K or POLR2H or TENT2 or POLR2G or POLR3D or POLR1C or REG3A or POLR2L or NQO1 or POLR2A or POLR3C or POLR1D or PAPOLB

5. Exodeoxyribonuclease Iii, EC 3.1.11.2
   H2O + RNA → 0.18 AMP + 0.3 Cytidine 5'-Monophosphate + 0.34 Guanosine-5'-Monophosphate + 0.18 Uridine-5'-Monophosphate  (cytosol)
   Genes: RAD1 or RAD9A or TREX2 or TREX1

6. Polyribonucleotide Nucleotidyltransferase, EC 2.7.7.8
   0.18 ADP + 0.18 Uridine Diphosphate + 0.34 GDP + 0.3 Cytidine-5'-DIphosphate → Orthophosphate + RNA  (cytosol)
   Genes: PNPT1

Genes: ITPA, REV3L, POLA2, POLQ, POLD1, POLB, POLD3, POLE2, POLI, POLA1, POLD2, RFC5, TENT4A, POLE4, POLK, POLM, POLN, MYBBP1A, POLG, POLE3, POLL, POLH, POLD4, POLE, POLG2, POLR2J, POLR3B, RIPOR1, POLR2B, POLR3E, POLR1H, POLR1A, TUT7, PAPOLA, POLR2E, POLRMT, POLR2F, POLR2C, POLR2I, MTPAP, POLR3G, PAPOLG, POLR3GL, POLR1B, POLR3F, TUT4, POLR1E, POLR2D, POLR2K, POLR3A, TUT1, POLR3K, POLR2H, TENT2, POLR2G, POLR3D, POLR1C, REG3A, POLR2L, NQO1, POLR2A, POLR3C, POLR1D, PAPOLB, PNPT1, RAD1, RAD9A, TREX2, TREX1